YWA1 biosynthetic gene cluster from Aspergillus oryzae RIB40 (MIBiG BGC0002175)

Organism: Aspergillus oryzae RIB40 (NCBI taxon 510516)
Biosynthetic class: PKS
Locus: BA000052.1, positions 3037581-3044735
Annotation: completeness unknown, quality questionable.

Compounds
YWA1: SMILES CC1(O)CC(=O)C2=C(O)C3=C(O)C=C(O)C=C3C=C2O1; database ids pubchem:100923872, npatlas:NPA033448

Genes, in cluster order
AO090102000545 (BAE61567.1; 2141 aa, + strand). predicted role: biosynthetic; domain order SAT - PKS_KS(Iterative-KS) - PKS_AT - PT - ACP - PP-binding - Thioesterase

References: PMID 31655589